Pathway figure: House Dust Mite Allergen Regulates Constitutive Apoptosis of Normal and Asthmatic Neutrophils via Toll-Like Receptor 4
Paper: House Dust Mite Allergen Regulates Constitutive Apoptosis of Normal and Asthmatic Neutrophils via Toll-Like Receptor 4. Do Hyung Kim, et al. PLoS One. 2015;10(5):e0125983. PMC4431853, F7
Automatic matches of the figure's words to Homo sapiens gene names (unchecked): TLR4, S100A8, S100A9, LYN

Caption: Anti-apoptotic signaling due to DP, S!00A8, and S100A9 involves TLR4, Lyn, PI3K, Akt, ERK and NF-κB, and is associated with suppression of procaspase 3 and procaspase 9 cleavage.
